MNXR181241: alcohol dehydrogenase [NAD(P)+]

Reaction: NADH (MNXM10) + Phellandral (MNXM74856) = (4S)-(+)-ipsdienol (MNXM30303) + NAD(+) (MNXM8)
Not balanced or not checked.
Compounds:
- NADH (MNXM10; chebi:57945), C21H27N7O14P2, charge -2, SMILES NC(=O)C1=CN([C@@H]2O[C@H](COP(=O)([O-])OP(=O)([O-])OC[C@H]3O[C@@H](N4C=NC5=C4N=CN=C5N)[C@H](O)[C@@H]3O)[C@@H](O)[C@H]2O)C=CC1
- Phellandral (MNXM74856; chebi:167401), C10H16O, charge 0, SMILES CC(C)C1CC=C(C=O)CC1
- (4S)-(+)-ipsdienol (MNXM30303; metacycM:CPD-8834), C10H16O, charge 0, SMILES C=CC(=C)C[C@H](O)C=C(C)C
- NAD(+) (MNXM8; chebi:57540), C21H26N7O14P2, charge -1, SMILES NC(=O)C1=CC=C[N+]([C@@H]2O[C@H](COP(=O)([O-])OP(=O)([O-])OC[C@H]3O[C@@H](N4C=NC5=C4N=CN=C5N)[C@H](O)[C@@H]3O)[C@@H](O)[C@H]2O)=C1
EC numbers: 1.1.1.71 (alcohol dehydrogenase [NAD(P)(+)])

The same reaction in each source database:
- ModelSEED rxn35905 (alcohol dehydrogenase [NAD(P)+]; ALCOHOL-DEHYDROGENASE-NADP+-RXN.c.metaexp.CPD-12467_CPD-8834_NAD_NADH; alcohol dehydrogenase [NAD(P)]; alcohol:NAD(P)+ oxidoreductase; aldehyde reductase (NADPH/NADH); retinal reductase): NAD + H+ + (-)-ipsdienol = NADH + 4-isopropylcyclohexenecarbaldehyde
